Fibrinolysis, decreased leads to Increased, secretion of proinflammatory mediators
Key event relationship 2356, AOP-Wiki
Upstream event: Fibrinolysis, decreased
Downstream event: Increased, secretion of proinflammatory mediators

Part of:
- Decreased fibrinolysis and activated bradykinin system leading to hyperinflammation (AOP 392)

Description:
Hypofibrinolysis is the process of a decreased fibrinolytic response, or decreasing the breakdown of fibrin in blood clots. Hallmarks of a hypofibrinolysis state include elevated levels of TAFI and PAI-1 inhibitors, a dysregulated uPA/uPAR system, increased fibrinogen, and high levels of CRP (Bachler et al, 2021). These markers were found as a result of perturbation from SARS-COV-2 infection, although nanomaterial stressors can result in hypofibrinolysis as well. The results of hypofibrinolysis include an increase in coagulation levels and thrombosis(Hofman et al, 2016).
Hypofibrinolysis increases proinflammatory mediator levels through increase in PAI-1, a dysregulated uPA/uPAR system, and high levels of CRP. These markers of hypofibrinolysis increase proinflammatory mediators through endothelial cell dysfunction and activate pathways that lead to an increase in proinflammatory cytokines such as IL-2, TNF, and IL-6.

Biological plausibility:
The biological plausibility is high as there is a relationship that understands that the evidence that indicates hypofibrinolysis, such as PAI-1, increased proinflammatory mediators levels when tested as a stressor. The increase of proinflammatory mediators through hypofibrinolysis is what leads to hypercogulation.
The result of hypofibrinolysis is increased levels of PAI-1 inhibitor, dysregulated uPA/uPAR system, high levels of C-reactive protein (CRP), and increased fibrinogen ( Bachler et al, 2016.) Increased expression of proinflammatory mediators such as IL6, TNF-Alpha, and MCP-1 followed exposure of PAI-1 inhibitor in mice, where macrophage were activated through NFKB and TLR4 (Gupta et al, 2016). This same data was discovered in human small cell lung cancer patients as well (Zhu et al, 2017). In a postmortem study of COVID-19 patients, expression of proinflammatory mediators was found in blood vessels parallel to PAI-1 localization (D’Agnillio et al, 2014). CRP, a proinflammatory mediator, also has a significant correlation with hypofibrinolysis, as studied in sepsis patients (Boudjeltia et al, 2004). A dysregulated uPA/uPAR system can also cause the increase of proinflammatory mediators, as uPA activation of co-receptors vascular endothelial growth factor(VEGF) VEGF-A and VEGF-2 causes signaling leading to downstream activation of proinflammatory pathways like NFKB and STAT3. (Sproston et al, 2018, D’Alonzo et al, 2020)).

Empirical evidence:
The empirical evidence is moderate, as an established relationship between hypofibrinolysis and increased proinflammatory mediators is evident, however due to the uncertain and ongoing nature of the COVID-19 pandemic, it's hard to establish any kind of dose response relationship as a result of the SARS-COV-2 stressor.
stressor | species | study type | dose | KE upstream (fibrinolysis decrease) | KE down stream (proinflammatory mediator increase) | description | reference
SARS-COV-2 | human | in vivo | Plasma from 118 severe COVID-19 patients and 30 control | Elevations in both PAI-1 and tPA levels were found with strong correlation (r= 0.52, p<0.0001). PAI-1 levels experience higher elevation compared to tPA, leading to hypofibrinolysis | A strong correlation between PAI-1 levels and neutrophil counts and markers of neutrophil activation | Observed plasma from 118 COVID-19 patients and measured PAI-1 and tPA levels. Elevations in both PAI-1 and tPA levels were found with strong correlation (r= 0.52, p<0.0001). PAI-1 levels experience higher elevation compared to tPA, leading to hypofibrinolysis. Molecule -> Molecule: SARS-COV-2 -> PAI-1/tPA | Zuo, Y., Warnock, M., Harbaugh, A. et al. Plasma tissue plasminogen activator and plasminogen activator inhibitor-1 in hospitalized COVID-19 patients. Sci Rep 11, 1580 (2021). https://doi.org/10.1038/s41598-020-80010-z
Lipopolysaccharide (LPS from E. coli) | Male wild-type (WT), PAI-1 deficient (PAI-1/), and TLR4 deficient (TLR4/) mice | in vitro | The pumps released their content at a steady rate of 1 mL/h over a period of three days | Comparing PAI-1 deficient and wild type mice allows us to compare hypofibrinolysis induced mice with regular fibrinolysis effects. | macrophage levels in lungs increased in WT mice vs PAI-1 deficient mice (20% vs 12% 24 hrs later) plasma levels of TNF-a (175 pg/ml with PAI-1 vs 100 pg/ml PAI-1 deficient.) MIP-2 (750 pg/ml with PAI-1 vs 500 pg/ml PAI-1 deficient) | PAI-1 activates macrophages through TLR4 binding, leading to NFKB activation, which activates macrophages and increases proinflammatory mediators | Gupta KK, Xu Z, Castellino FJ, Ploplis VA. Plasminogen activator inhibitor-1 stimulates macrophage activation through Toll-like Receptor-4. Biochem Biophys Res Commun. 2016 Aug 26;477(3):503-8. doi: 10.1016/j.bbrc.2016.06.065. Epub 2016 Jun 15. PMID: 27317488.
SARS-COV-2 | humans | in vivo | 20 critically ill COVID-19 patients vs 60 control | decreased fibrinolysis in COVID-19 patients vs control (longer fibrinolytic response, lower lysis levels, increased clotting levels, higher fibrinogen and CRP levels) | Increased levels of proinflammatory mediators such as CRP were discovered. CRP has strong association with other proinflammatory mediators such as TNF and IL6. | A study of 20 ill COVID-19 patients using ClotPro assays and a measuring of lysis time that informs us the symptoms of those suffering from hypofibrinolysis due to covid-19 infection, which include higher fibrinogen levels, higher thrombocyte count, higher C-reactive protein levels, and increase lysis counts SARS-COV-2 -> hypofibrinolysis -> Fibrinogen/thrombocytes/CRP/lysis | Bachler, https://doi.org/10.1016/j.bja.2020.12.010
| humans | in vivo | 11 ICU patients with sepsis vs 21 non sepsis patients | High Fibrinogen levels in sepsis patients (657+-123) indicate hypofibrinolysis | Increase of proinflammatory mediator CRP (24.2 in sepsis compared to 7.6 in non-sepsis). CRP has high association with TNF-alpha and IL6 proinflammatory mediators as well. | A study of 32 ICU patients with sepsis or other non-sepsis diagnosis. The Euglobulin Clot Lysis Time (ECLT) measured fibrinolytic levels by balancing tPA and PAI-1 activity. Results found a significant correlation between increased CRP levels and hypofibrinolysis infection Fibrinogen/leukocytes/platelet -> tPA/PAI-1 -> CRP | Boudjeltia, https://doi.org/10.1186/1477-9560-2-7
SARS-COV-2 | Postmortem lung autopsy samples of COVID-19 patients | in vivo | 18 lung samples of COVID-19 victims | Expression of genes encoding key inhibitors of fibrinolysis, including SERPINE1 [SERPINF1 (A2AP), THBS1 (thrombospondin 1), and HRG (histidine-rich glycoprotein) were elevated | High expression of inflammatory cytokines TNF, IL6, IL8, MCP-1 in plasma. Endothelial and inflammatory cell expression of IL6 and TGF-1 in pulmonary blood vessels and alveolar septal capillaries also paralleled the local- ization of PAI-1 | Lung autopsy samples find that inhibitor of fibrinolysis genes such as SERPINE1 is highly upregulated, along side proinflammatory mediators such as IL6 and TGF-1. | D’Agnillo et al, 2014. doi: https://doi.org/10.1126/scitranslmed.abj7790
PAI-1 | Human monocyte cell lines U937 and THP-1 from non-small cell lung cancer patients | in vivo | 5, 15, 25, 35, 45 nM of PAI-1 | With a PAI-1 dose of higher and higher levels, higher PAI-1 levels have a stronger correlation to hypofibrinolysis. | low concentrations (5 and 15 nM) of PAI-1 significantly increased proinflammatory cytokines CCL-17, CCL-22, and IL-6 . Higher concentrations (25, 35 and 45 nM) of PAI-1 increased CCL-17, CCL-22 and IL-6 expression dose dependently Secretion of TGF-beta increased significantly 72 hours after PAI-1 treatment. | PAI-1 promotes increase in proinflammatory mediators due to TLR4 binding, leading to NFKB and STAT3 activation, causing macrophage and proinflammatory mediator increase | Zhu et al, 2017. DOI: 10.1159/0004860

Known modulating factors:
Modulating Factor (MF) | MF Specification | Effect(s) on the KER | Reference(s)
Chemicals (weak evidence) | PFAS (PFOS) | PFOS activates NF-κB and significantly induces the production of TNF-α and IL-6 in Kupffer cells [1], in HAPI cells [2] and in microglial cells [3], as well as in the liver of zebrafish [4]. | 1) doi: 10.1016/j.chemosphere.2018.02.137 2) doi: 0.1016/j.intimp.2015.05.019 3) doi: 10.1002/jat.3119 4) doi: 10.1016/j.fsi.2019.05.018
Age | Young/old people | During the aging process, alterations of coagulation and fibrinolysis have been evidenced. Hypercoagulability with higher plasma concentrations of fibrinogen and factor VIII seems to be the basis of the increased thrombotic tendency occurring with age [1]. Hemostatic changes during aging have been described associated to plasma concentrations of some coagulation factors, such as fibrinogen, factor V, factor VII, factor VIII, factor IX, high molecular weight kininogen and prekallikrein increase in healthy humans in parallel with the physiological processes of aging. Fibrinogen levels increase in response to IL-6, which itself is strongly correlated with aging. Regarding anticoagulant proteins being modulated during aging, heparin co-factor II levels showed an age-related decrease, independently of sex [2]. The fibrinolytic system is also affected in aging and has previously been described as a systemic state of ‘‘thrombotic preparedness’’ with an acquired thrombophilia, characterized by heightened inflammation and impaired fibrinolytic capability [3]. To date, the implication of PAI-1 has been demonstrated in the process of cellular senescence. A null mutation in the PAI-1 gene was reported to increase aging in humans [4]. Increased PAI-1 production contributes to the multi-morbidity of aging. Both chronological and stress-induced accelerated aging are associated with cellular senescence and accompanied by marked increases in PAI-1 expression in tissues [5]. Furthermore, PAI-1 governs cellular senescence by regulating the extracellular proteolysis of the senescence-associated secretory phenotype (SASP). It has also been demonstrated that miR-146a negatively modulates PAI-1 in senescent cells, preventing an excessive increase in the production of inflammatory mediators and limiting some of the potentially deleterious effects of the SASP [6]. For this reason, PAI-1 is not only a key mediator of cellular senescence and aging but also of aging-related pathologies [5]. | 1) 10.1016/j.exger.2007.06.014 2) 10.1016/j.critrevonc.2006.06.004 3) 10.1007/s11239-009-0433-0 4) 10.1097/HS9.0000000000000570 5) 10.1161/ATVBAHA.117.309451 6) 10.1167/iovs.09-4874
Lipids | Atherogenic dyslipidemia | Lipoproteins play an integral role in hemostasis and thrombosis. Apolipoprotein A1 (ApoA1), a component of HDL, is ubiquitously antithrombotic [1]. In COVID-19. Morelli et al. observed significantly increased odds for venous thrombosis with lower ApoA1 and ApoB levels in a large case-control study [2]. ApoA1 prevented thrombosis in mice by upregulating nitric oxide availability [3], while in vitro studies have demonstrated its potential at fostering the anticoagulant protein C pathway [4]. In correlation with other biomarkers, observational studies have shown that low levels of ApoA1 and low levels in ApoB/ApoA1 in COVID-19 patients would potentially be associated with an “anti-fibrinolytic state” [5], as ApoA1 negatively correlated with PAI-1 while ApoB/ApoA1 were positively associated with plasminogen, resulting in reduced fibrinolytic capacity. Thus, the low HDL precondition associated with atherogenic dyslipidemia observed in severe COVID-19 may contribute to coagulopathy via the loss of the antithrombotic effect provided by these lipoproteins. | 1) doi: 10.1001/jama.2009.1619 2) doi: 10.1007/s10654-017-0251-1 3) doi: 10.1161/ATVBAHA.112.252130 4) doi: 10.1016/j.dsx.2021.04.011 5) doi: 10.1016/j.dsx.2021.04.011
Vitamin D (moderate evidence) | Vitamin D deficiency | Low vitamin D status increases the risk of endothelial dysfunction with increased intracellular oxidative stress [1]. In endothelial cells, vitamin D regulates the synthesis of the vasodilator nitric oxide (NO) by mediating the activity of the endothelial NO synthase. High production of reactive oxygen species (ROS) increases NO degradation and impairs NO synthesis: impaired NO bioavailability is an early event toward the development of vascular damage. In this process, vitamin D acts as a protective agent against oxidative stress, by counteracting ROS production and enhancing the activity of anti-oxidative enzymes such as superoxide dismutase [1]. The antiphospholipid syndrome, a human autoimmune disease with thrombotic manifestations associated with low vitamin D serum levels, provides supportive evidence of the prothrombotic effect of vitamin D deficiency [2]. | [1] doi: 10.3390/nu12020575 [2] doi: 10.1177/0961203318801520
genetic factors | | The blood group influences thrombogenesis. Factor-VIII vonWillebrand factor is lower in people with group 0 and higher blood levels of Factor VIII are associated with higher thrombotic risk [1]. Emerging evidence indicates that COVID-19 patients are at a high risk of developing coagulopathy and thrombosis, conditions that elevate levels of D-dimer [2]. It is believed that homocysteine, an amino acid that plays a crucial role in coagulation, may also contribute to these conditions. At present, multiple genes are implicated in the development of these disorders. For example, SNPs in FGG, FGA, and F5 mediate increases in D-dimer and SNPs in ABO, CBS, CPS1 and MTHFR mediate differences in homocysteine levels, and SNPs in TDAG8 associate with heparininduced thrombocytopenia. The gene–gene interaction network revealed three clusters that each contained hallmark genes for D-dimer/fibrinogen levels, homocysteine levels, and arterial/venous thromboembolism with F2 and F5 acting as connecting nodes [3]. | [1] doi: 10.1046/j.1365-3148.2001.00315.x [2] doi: 10.1016/j.hrtlng.2021.01.011 [3] doi: 10.3389/fphar.2020.587451
Therapeutic intervention against COVID-19. | Heparin | Enhances the anticoagulant property of anti-thrombin, prevents fibrin formation and inhibits thrombin-induced activation of platelets and other coagulation factors [1,2]. | 1) 10.3389/fmed.2021.615333 2) 10.1161/hq0701.093686
Diet (weak) | Plant-based diets may improve fibrinolysis markers | A few studies in human populations found indications that plant-focused or plant-based diets improve fibrinolysis markers, including shorter ELT (euglobulin lysis test, an indicator of higher fibrinolytic activity), increased fibrinolytic activity, increased EFA (euglobulin fibrinolytic activity), and decreased PAI-1 [290,291]. Other studies found associations between high meat intake and PAI-1 and PAI-1ag levels, indicating lower fibrinolytic activity [292,293]. Some studies found no association between dietary patterns or dietary components and fibrinolytic activity [294]. | 290: http://doi.org/10.1016/S0049-3848(99)00014-6 291: http://doi.org/10.1093/ajcn/59.4.935 292: http://doi.org/10.3390/nu9040336 293: http://doi.org/10.2337/dc08-1325 294: http://doi.org/10.20452/pamw.16123

Quantitative understanding:
Due to the uncertain and ongoing nature of the COVID-19 pandemic, it is difficult to understand a dose response relationship as a result of the SARS-COV-2 stressor, however individuals hit harder by the virus (hospitalizations) find themselves with higher proinflammatory mediator levels as a result of hypofibrinolysis.

References:
-
Bachler, M. Impaired fibrinolysis in critically ill COVID-19 patients. British Journal of Anaesthesia Volume 126, Issue 3, March 2021, Pages 590-598. doi: https://doi.org/10.1016/j.bja.2020.12.010
-
D'Alonzo D, De Fenza M, Pavone V. COVID-19 and pneumonia: a role for the uPA/uPAR system. Drug Discov Today. 2020;25(8):1528-1534. doi:10.1016/j.drudis.2020.06.013
-
Gupta KK, Xu Z, Castellino FJ, Ploplis VA. Plasminogen activator inhibitor-1 stimulates macrophage activation through Toll-like Receptor-4. Biochem Biophys Res Commun. 2016 Aug 26;477(3):503-8. doi: 10.1016/j.bbrc.2016.06.065. Epub 2016 Jun 15. PMID: 27317488
-
Kwann, H. Lindholm, P. The Central Role of Fibrinolytic Response in COVID-19—A Hematologist’s Perspective. Int. J. Mol. Sci. 2021, 22(3), 1283; https://doi.org/10.3390/ijms22031283
-
Hofman, Z., de Maat, S., Hack, C.E. et al. Bradykinin: Inflammatory Product of the Coagulation System. Clinic Rev Allerg Immunol 51, 152–161 (2016). https://doi.org/10.1007/s12016-016-8540-0
-
. Sproston, N. Ashworth, J. Role of C-Reactive Protein at Sites of Inflammation and Infection. Front. Immunol., 13 April 2018. doi: ttps://doi.org/10.3389/fimmu.2018.00754
-
Zhu C, Shen H, Zhu L, Zhao F, Shu Y. Plasminogen Activator Inhibitor 1 Promotes Immunosuppression in Human Non-Small Cell Lung Cancers by Enhancing TGF-Β1 Expression in Macrophage. Cell Physiol Biochem. 2017;44(6):2201-2211. doi: 10.1159/000486025. Epub 2017 Dec 13. PMID: 29253845.
-
Zouaoui Boudjeltia, K., Piagnerelli, M., Brohée, D. et al. Relationship between CRP and hypofibrinolysis: Is this a possible mechanism to explain the association between CRP and outcome in critically ill patients?. Thrombosis J 2, 7 (2004). https://doi.org/10.1186/1477-9560-2-7
9. Zuo, Y., Warnock, M., Harbaugh, A. et al. Plasma tissue plasminogen activator and plasminogen activator inhibitor-1 in hospitalized COVID-19 patients. Sci Rep 11, 1580 (2021). https://doi.org/10.1038/s41598-020-80010-z